Urea degradation in Canavalia ensiformis (Jack bean) (Dolichos ensiformis)

Class: Nitrogen metabolism

Sub-pathway: CO(2) and NH(3) from urea (urease route)
Step 1 of 1: Urease 2, gene JBURE-II, UniProt E6Y5X0, EC 3.5.1.5
  urea + 2 H2O + H(+) => hydrogencarbonate + 2 NH4(+) [RHEA:20557] PMID:21893219
  Cofactors: Ni(2+)
  Evidence for the pathway: curator inference
Step 1 of 1: Urease, UniProt P07374, EC 3.5.1.5
  urea + 2 H2O + H(+) => hydrogencarbonate + 2 NH4(+) [RHEA:20557] PMID:11696010
  Cofactors: Ni cation
  Regulation: P-hydroxymercuribenzoate irreversibly abolishes ureolytic activity, but does not inhibit the ability to activate platelets (PubMed:11696010). Also inhibited by acetohydroxamic acid (AHA), a chelator of Ni2+ and Zn2+ ions (PubMed:11696010).
  Evidence for the pathway: curator inference
